# ZXDA (zinc finger X-linked duplicated A)

Organism: Homo sapiens
Source: HTRIdb
Content: experimentally verified transcription factor binding to human genes, grouped by technique and paper

Chromatin Immunoprecipitation, PMID 19340300 (1):
- CDKN2A (cyclin dependent kinase inhibitor 2A)
